Caption: The proposed intracellular biosynthesis pathway of MK in M. purpureus based on the subcellular localization predictions of proteins situated within the MK biosynthetic gene cluster
Paper: Combinatorial mutagenesis and fermentation optimization biotechnologies synergistically enhance monacolin K content in functional red yeast rice. Zhengyan Wu, et al. Front Microbiol. 2025;16(NA). PMC12391085, F8
Pathway figure: Proposed intracellular biosynthesis pathway of MK in M
